Anti-fibrosis mechanisms of H2 in fibrotic diseases
Elucidating the Molecular Pathways and Therapeutic Interventions of Gaseous Mediators in the Context of Fibrosis. Aohan Li, et al. Antioxidants (Basel). 2024 May;13(5). PMC11117599, F4

The anti-fibrosis mechanisms of H2 in fibrotic diseases. H2 can decelerate fibrotic process modulation by targeting key signaling cascades such as JAK/STAT pathways, TGF-β/Smads pathways, and PI3K/AKT/mTOR pathways, in addition to diminishing ROS production through the up-regulation of Nrf2. Additionally, molecular hydrogen is capable of inhibiting the assembly of the NLRP3 inflammasome and reducing the release of inflammatory mediators, thereby exerting control over the initiation and progression of fibrotic conditions

Possible Homo sapiens genes, matched automatically to the figure's text: SMAD3, SMAD2, STAT6, NLRP3, SMAD4, MTOR, CAT
